An enzyme

## Reaction
  (R)-amygdalin + H2O = (R)-prunasin + D-glucose

## Reactions in KEGG
  Prunasin + D-Glucose <=> Amygdalin + H2O (R02985)

## Substrates
  (R)-amygdalin; H2O

## Products
  (R)-prunasin; D-glucose

## Pathways
  Cyanoamino acid metabolism (map00460)
  Metabolic pathways (map01100)
  Biosynthesis of secondary metabolites (map01110)

Name of this enzyme: amygdalin beta-glucosidase
EC 3.2.1.117
Class: Hydrolases > Glycosylases > Glycosidases, i.e. enzymes that hydrolyse O- and S-glycosyl compounds
Systematic name: amygdalin beta-D-glucohydrolase
Also called: amygdalase; amygdalinase; amygdalin hydrolase; amygdalin glucosidase

## Comment
  Highly specific; does not act on prunasin, linamarin, gentiobiose or cellobiose (cf. EC 3.2.1.21 beta-glucosidase).

## Orthologs
  amygdalin beta-glucosidase (AH, K13031)

## History
  EC 3.2.1.117 created 1989

## References
  Kuroki G et al. L-beta-Glycosidases from Prunus serotina EHRH and Davallia trichomanoides. Z Natursforsch C: Biosci 39:232-239 (1984)
